MNXR199107: beta-L-arabinopyranose aldose-ketose-isomerase

Reaction: beta-L-arabinopyranose = beta-L-ribulofuranose
Mass and charge balanced.
EC numbers: 5.3.1.4 (L-arabinose isomerase)

The same reaction in each source database:
- KEGG R12991 (beta-L-arabinopyranose aldose-ketose-isomerase): beta-L-Arabinopyranose <=> L-Ribulose
